MNXR116939: RXN-11435.c

Reaction: (Z)-1-(L-cysteinylglycin-S-yl)-N-hydroxy-omega-(methylsulfanyl)nonan-1-imine + L-glutamate = (Z)-1-(glutathion-S-yl)-N-hydroxy-omega-(methylsulfanyl)nonan-1-imine + H2O
Mass and charge balanced.
Compounds:
- (Z)-1-(L-cysteinylglycin-S-yl)-N-hydroxy-omega-(methylsulfanyl)nonan-1-imine (MNXM10477; metacycM:CPD-12406), C15H29N3O4S2, charge 0, SMILES CSCCCCCCCC/C(=N/O)SC[C@H]([NH3+])C(=O)NCC(=O)[O-]
- L-glutamate (MNXM741173; chebi:29985), C5H8NO4, charge -1, SMILES [NH3+][C@@H](CCC(=O)[O-])C(=O)[O-]
- (Z)-1-(glutathion-S-yl)-N-hydroxy-omega-(methylsulfanyl)nonan-1-imine (MNXM10478; metacycM:CPD-12405), C20H35N4O7S2, charge -1, SMILES CSCCCCCCCC/C(=N/O)SC[C@H](NC(=O)CC[C@H]([NH3+])C(=O)[O-])C(=O)NCC(=O)[O-]
- H2O (WATER; mnx:WATER), H2O, charge 0, SMILES [H]O[H]
EC numbers: 3.4.19.16 (glucosinolate gamma-glutamyl hydrolase)

The same reaction in each source database:
- MetaCyc RXN-11435: (Z)-1-(glutathion-S-yl)-N-hydroxy-omega-(methylsulfanyl)nonan-1-imine + H2O => (Z)-1-(L-cysteinylglycin-S-yl)-N-hydroxy-omega-(methylsulfanyl)nonan-1-imine + L-glutamate
- ModelSEED rxn21824 (RXN-11435.c): H2O + 9-methylthiononylhydroximoyl-glutathione = L-Glutamate + 9-methylthiononylhydroximoyl-cysteinylglycine
